Pathway figure: GPCR Intracellular Loop Regulation of Beta-Arrestin-Mediated Endosomal Signaling Dynamics
Paper: GPCR Intracellular Loop Regulation of Beta-Arrestin-Mediated Endosomal Signaling Dynamics. Jianing Li, et al. J Mol Neurosci. ;72(6):1358-1373. PMC9311399, F1

Caption: Biochemical and structural overview of PAC1R system. A Activation of the ERK signaling pathway though PACAP binding to PAC1R proceeds via G-protein coupled-dependent and independent pathways. Abbreviations are adenylate cyclase (AC), protein kinase A (PKA), phosphoinositide phospholipase C (PLC), protein kinase C (PKC), mitogen-activated protein kinase (MEK), and extracellular signal-regulated kinases (ERK). Homology models of PACAP (magenta) bound PAC1 (green) null B and HOP C receptor isoforms bound to β-arrestin (yellow). In C the HOP, ICL3 is highlighted in blue and the two clathrin binding sites on β-arrestin are circled with the unstructured N-domain clathrin-binding box site (i) and the second C-edge site (ii). D The two PAC1R isoform ICL3 sequences are shown; the 28-amino acid HOP insert in blue letters
